Regulator: NEFH
Type: protein
Organism: Homo sapiens
Identifier: P12036
Protein name: Neurofilament heavy polypeptide

Targets:
- NEFH up-regulates Neurofilament bundle assembly (phenotype) (indirect). PMID 8376466
- NEFH is a component of Neurofilament L/H (complex). PMID 19468066